Casini2022 - genome scale metabolic model (iMTD22IC) of Methanothermobacter thermautotrophicus Delta H (BioModels MODEL2211290001): Amino Acids (Serine)
Organism: Methanothermobacter thermautotrophicus str. Delta H
3 reactions and 3 genes.

1. serA: Phosphoglycerate dehydrogenase (PGCD), EC 1.1.1.95
   3-Phospho-D-glycerate, 3-Phosphoglycerate + NAD+ <=> 3-Phosphohydroxypyruvate, Phosphohydroxypyruvic acid + Intracellular proton, H+_c + NADH  (cytosol)
   Genes: ISG35_04590

2. AspAT: Phosphoserine transaminase, or aspartate transaminase, (PSERT), EC 2.6.1.52
   3-Phosphohydroxypyruvate, Phosphohydroxypyruvic acid + L-Glutamate <=> 2-Oxoglutarate + O-Phospho-L-serine, Phosphoserine, 3-phospho-L-serine  (cytosol)
   Genes: ISG35_07675

3. Phosphoserine phosphatase (L-serine) (PSP_L), EC 3.1.3.3
   water + O-Phospho-L-serine, Phosphoserine, 3-phospho-L-serine <=> Phosphate + L-Serine  (cytosol)
   Genes: ISG35_07795